3-Oxo-delta5-steroid (cpd00761) in ModelSEED biochemistry

formula C19H28O, charge 0, mass 272.0; SMILES CC12CCCC1C1CC=C3CC(=O)CCC3(C)C1CC2; InChIKey BTWXCZBMTLSXQW-UHFFFAOYSA-N

KEGG C01034

Formed in:
- NAD + 3beta-Hydroxy-delta5-steroid <=> NADH + H+ + 3-Oxo-delta5-steroid (rxn02272, EC 1.1.1.145)
Consumed in:
- 3-Oxo-delta5-steroid <=> 3-Oxo-delta4-steroid (rxn01914, EC 5.3.3.1)